NELSON_ABA_4H_UP
Arabidopsis thaliana, PlantGSEA

Up-regulated genes -ABA 4 HR (TableS3 PubmedID:17923671)

Collection: Literature

Genes (253):
AT4G30650, ADS1, TSB1, AT2G16990, GPX1, GSTF9, PIP2E, COR15A, SWEET13, AT1G52660, VAG2, AT2G26690, AT5G59670, iqd32, PECT1, ADT5, FMO GS-OX4, DOF1, ERD10, RLP32, AT1G16850, LHB1B1, NRT1.7, COR15B, AT1G76570,
HHP4, AHP1, AT4G15450, LCR69, AT5G17460, AT5G55450, GSTU26, AIG2, AT5G24570, AT1G65820, GSTF12, GolS3, MOR1, HTA13, DFR, CYP702A3, AT4G21215, PIP1A, BT1, AT5G62350, AT1G25275, NYC1, JAL23, AT2G45820, OASA1,
PCC1, AT3G28270, GSTF8, AT4G22520, GER2, AT1G33590, WSD1, AT4G31140, JAZ6, OPCL1, DEAR3, SWEET17, AT2G43530, AT2G32580, P5CS1, AT3G01210, AT1G10090, AT4G14090, ASPG1, AT3G57020, AT3G10260, AT1G64890, LTI78, PGIP2, AKN2,
GAD2, GDPD5, AT2G24560, SQS2, AT1G14580, LTI30, COL1, HVA22D, ADF5, AT4G20970, KAT1, 4CL8, AT3G17130, AT3G52470, EXL2, AT3G07310, AT1G21790, TRANS11, AT5G19875, UMAMIT30, PAP8, AT2G23910, AT2G43620, OPR3, AT5G18600,
AT1G68500, AT3G55760, AT1G58280, AT2G46640, FAMT, AT1G56045, AT5G16250, CLH1, PIRL1, SOT16, AT4G12000, AT5G42825, GGP1, AVA-P1, CYS1, COR314-TM2, ALDH3F1, AT1G33230, AT5G27930, OEP6, SAT32, AT3G42140, AT1G50660, AT5G57345, HVA22A,
AT5G20190, AT4G12490, GSTU5, AT2G48020, FLDH, AT1G05170, AT4G32190, AT1G48100, AT5G03350, AT5G59540, APL3, AT1G55690, PPa2, AT2G27830, ASG5, AT4G31420, TMT2, LZF1, PME44, AT4G16380, MYB32, AT1G73325, AT1G78070, AT5G57887, MAP65-8,
ATMDAR2, AT5G10410, AT5G58390, AT4G16500, AT3G28940, AT2G43590, PSBQ-2, SERAT1;1, LIP1, CBF4, AT3G54500, RD20, SIP2, PR5, COL3, AT1G35350, ANK, SPP2, MVP1, COPT5, AT5G57785, PLP1, AT3G56080, RLP33, SOT12,
PES2, BT4, AT5G53420, KIN1, AT2G40460, ERD4, AT2G35490, EXLA2, AT5G22580, AT4G10910, ABCI21, UNE15, BTI1, AT4G19410, SWEET10, AT2G34620, COR413-PM1, AT4G19390, AT4G04340, FIB, AT1G07440, AT1G04570, AT3G16230, COR47, FER1,
CAM5, BIL4, AT5G19250, AT4G36500, AT2G42750, SDH5, AT5G14920, EMB3143, SAPX, PS2, CYSC1, KIN2, AT1G09500, AT3G15356, OEP16-1, AT3G22600, AT4G30830, AT1G70810, MGD1, AT5G61605, P5CS2, AT3G28220, RAB18, RTFL17, SCPL11,
G3Pp4, AT5G15050, AT4G36640, LDOX, AT2G23120, LEA3, AT5G39570, AT3G11780, AT1G51090, EP1, AT3G45260, AT1G52000, VSP2, AT2G17500, ANNAT4, PIP2;5, XYL4, ICS2, AT5G48490, AT2G03980, AT1G68600, APRL6, PLA2A, AAP1, ACHT4,
AT4G16490, AT5G59480, AT3G14200
